Regulon: AdaA regulon
Organism: Bacillus cereus ATCC 14579
Source: RegPrecise 3
Regulator type: Transcription factor
Regulation mode: activator
Size: 4 genes in 2 operons
Method: comparative genomics reconstruction; positions are relative to the first gene's start codon
Biological process: DNA alkylation response
Regulator family: AraC
Regulator locus tag: BC3740
Regulog: AdaA - Bacillales

Regulated operons:
Operon adaA-adaB-alkA
  Site: TTTGTAAT-(0)-CTTGCTCT at -80 (score 7.5)
  adaA (BC3740): Methylphosphotriester-DNA alkyltransferase / Transcriptional regulator of adaptative response to DNA alkylation, AraC/XylS family
  adaB (BC3741): Methylated-DNA--protein-cysteine methyltransferase (EC 2.1.1.63)
  alkA (BC3742): DNA-3-methyladenine glycosylase II (EC 3.2.2.21)
Operon exoA
  Site: TTTTCTAT-(0)-TTTGTGAT at -57 (score 6.5)
  exoA (BC3739): Exodeoxyribonuclease III (EC 3.1.11.2)
